Relations of Homo sapiens TMEM37 in HumanCyc, through Pathway Commons
The pairs below are inferred automatically from reactions and complexes. Any citations are for those, not for the pair itself.

TMEM37 catalyses a step that follows the step catalysed by SLC24A1; SLC8A3.
TMEM37 catalyses a step that precedes the step catalysed by SLC24A1; SLC8A3.
TMEM37 controls transport of the chemical calcium(2+).